One subsystem of Chang2011_MetabolicNetworkReconstruction_ChlamydomonasReinhardtii (BioModels MODEL1106200000), a genome-scale metabolic model of Chlamydomonas reinhardtii: 10 reactions and 7 genes.

reaction | equation | compartment | EC | gene rule | PMID
glutamate 5-kinase | ATP + L-Glutamate → ADP + L-Glutamate 5-phosphate | cytosol | 2.7.2.11 | CRv4_Au5.s17.g7160.t1 | -
ornithine carbamoyltransferase | Carbamoyl phosphate + L-Ornithine ⇌ L-Citrulline + Phosphate | cytosol | 2.1.3.3 | CRv4_Au5.s12.g2872.t1 | -
argininosuccinate synthase | L-Aspartate + ATP + L-Citrulline → AMP + N(omega)-(L-Arginino)succinate + 2 H+ + Diphosphate | cytosol | 6.3.4.5 | CRv4_Au5.s9.g15792.t1 | -
argininosuccinate lyase | N(omega)-(L-Arginino)succinate ⇌ L-Arginine + Fumarate | cytosol | 4.3.2.1 | CRv4_Au5.s1.g1397.t1 | -
ornithine carbamoyltransferase, chloroplast | Carbamoyl phosphate + L-Ornithine ⇌ L-Citrulline + Phosphate | chloroplast | 2.1.3.3 | CRv4_Au5.s12.g2872.t1 | -
ornithine carbamoyltransferase, mitochondrial | Carbamoyl phosphate + L-Ornithine ⇌ L-Citrulline + Phosphate | mitochondria | 2.1.3.3 | CRv4_Au5.s12.g2872.t1 | -
S-adenosyl-L-methionine carboxy-lyase | S-Adenosyl-L-methionine + H+ → S-Adenosylmethioninamine + CO2 | cytosol | - | CRv4_Au5.s3.g11259.t1 | -
S-adenosylmethioninamine:putrescine 3-aminopropyltransferase | S-Adenosylmethioninamine + Putrescine → 5-Methylthioadenosine + H+ + Spermidine | cytosol | - | CRv4_Au5.s12.g4232.t1 | -
methylthioadenosine nucleosidase - adenosylhomocysteine nucleosidase | 5-Methylthioadenosine + H2O → 5-Methylthio-D-ribose + Adenine | cytosol | 3.2.2.16, 3.2.2.9 | CRv4_Au5.s3.g10405.t1 | -
S-adenosylmethioninamine:putrescine 3-aminopropyltransferase, mitochondria | S-Adenosylmethioninamine + Putrescine → 5-Methylthioadenosine + H+ + Spermidine | mitochondria | 2.5.1.16 | CRv4_Au5.s12.g4232.t1 | -

Subsystem: Urea cycle and metabolism of amino groups